Type: synthetic organic

Targets:
1. 5-HT2A receptor [HTR2A] (antagonist; pKi 6.9-7.0; human; PMID 10188965, 10737744)
2. 5-HT2B receptor [HTR2B] (antagonist; pKi 8.0-8.1; human; PMID 10188965, 10737744)
3. 5-HT2C receptor [HTR2C] (antagonist; pKi 9.0-9.1; human; PMID 10188965, 10737744)

Ligand: SB 228357